enabled by YBR072C-A Scer
GO-CAM causal activity model. Organism: Saccharomyces cerevisiae S288C.

Other statements:
- YBR072C-A (located in peroxisome) [direct assay: PMID 36164978]

Gene products: YBR072C-A